avermectin
Drosophila melanogaster, Comparative Toxicogenomics Database, MeSH C019264

Interactions in context:
- [avermectin results in increased abundance of Calcium] which results in increased expression of ABCB1 protein (PMID 23523950)
- avermectin results in increased expression of and results in increased activity of ABCB1 protein (PMID 23523950)
- [Cyclosporine results in decreased activity of ABCB1 protein] inhibits the reaction [avermectin results in increased abundance of Calcium] (PMID 23523950)
- Niflumic Acid inhibits the reaction [[avermectin results in increased abundance of Calcium] which results in increased expression of ABCB1 protein] (PMID 23523950)
- pyrrolidine dithiocarbamic acid inhibits the reaction [avermectin results in increased expression of ABCB1 protein] (PMID 23523950)
- Trifluoperazine inhibits the reaction [avermectin results in increased expression of ABCB1 protein] (PMID 23523950)
- Verapamil inhibits the reaction [[avermectin results in increased abundance of Calcium] which results in increased expression of ABCB1 protein] (PMID 23523950)
- avermectin inhibits the reaction [1-(4-ethynylphenyl)-4-propyl-2,6,7-trioxabicyclo(2.2.2)octane binds to RDL protein] (PMID 7885191)
